# Hydrogen sulphide synthesis
Organism: Homo sapiens
Source: scConnect, family

Members (4):
CBS, CTH, KYAT1, MPST